Module: Anthranilate degradation, anthranilate => catechol
KEGG module M00637
Type: Pathway module

[Reaction steps]
Step 1: Anthranilate => Catechol. Anthranilate + Oxygen + NADH + H+ <=> Catechol + Ammonia + CO2 + NAD+ (R00823, EC 1.14.12.1); catalysed by anthranilate 1,2-dioxygenase (deaminating, decarboxylating) large subunit (antA, K05599), anthranilate 1,2-dioxygenase (deaminating, decarboxylating) small subunit (antB, K05600), anthranilate 1,2-dioxygenase reductase component (antC, K11311), anthranilate 1,2-dioxygenase large subunit (andAc, K16319), anthranilate 1,2-dioxygenase small subunit (andAd, K16320), anthranilate 1,2-dioxygenase ferredoxin component (andAb, K18248), anthranilate 1,2-dioxygenase ferredoxin reductase component (andAa, K18249). Alternatively: Anthranilate + Oxygen + NADPH + H+ <=> Catechol + Ammonia + CO2 + NADP+ (R00825, EC 1.14.12.1); catalysed by anthranilate 1,2-dioxygenase (deaminating, decarboxylating) large subunit (antA, K05599), anthranilate 1,2-dioxygenase (deaminating, decarboxylating) small subunit (antB, K05600), anthranilate 1,2-dioxygenase reductase component (antC, K11311), anthranilate 1,2-dioxygenase large subunit (andAc, K16319), anthranilate 1,2-dioxygenase small subunit (andAd, K16320), anthranilate 1,2-dioxygenase ferredoxin component (andAb, K18248), anthranilate 1,2-dioxygenase ferredoxin reductase component (andAa, K18249).

[Required orthologs, block by block]
Step 1: [complex of anthranilate 1,2-dioxygenase (deaminating, decarboxylating) large subunit (antA, K05599) + anthranilate 1,2-dioxygenase (deaminating, decarboxylating) small subunit (antB, K05600) + anthranilate 1,2-dioxygenase reductase component (antC, K11311)] or [complex of anthranilate 1,2-dioxygenase large subunit (andAc, K16319) + anthranilate 1,2-dioxygenase small subunit (andAd, K16320) + anthranilate 1,2-dioxygenase ferredoxin component (andAb, K18248) + anthranilate 1,2-dioxygenase ferredoxin reductase component (andAa, K18249)]

[Logical definition]
((K05599+K05600+K11311),(K16319+K16320+K18248+K18249))

[Pathways]
Aminobenzoate degradation (map00627)
Metabolic pathways (map01100)
Microbial metabolism in diverse environments (map01120)
